Pathway figure: Process and regulatory mechanism of autophagy
Paper: The Role of Autophagy in Chondrocyte Metabolism and Osteoarthritis: A Comprehensive Research Review. Pan Luo, et al. Biomed Res Int. 2019;2019:5171602. PMC6487163, Figure 1
Candidate Homo sapiens genes, from OCR of the figure and alias matching: MTOR, ULK1, ATG12, ATG5

Caption: Process and regulatory mechanism of autophagy. MTOR inhibits the initiation of autophagy by inhibiting the Atg1 (mammalian ULK1). Various substances and stimuli can induce autophagy through the mTOR pathway, such as amino acids, energy, and oxidative stress. In chondrocytes, when mTOR is activated, it inhibits the expression of ULK1 and then affects the formation of ULK1, FIP200, and Atg13 complexes to inhibit the assembly of autophagic bodies. The function of beclin-1 in autophagy is regulated by Bcl-2, and Bcl-2 inhibits autophagy by combining and isolating beclin-1 under nutrient rich conditions. The induction of autophagy requires the dissociation of beclin-1 from Bcl-2. The formation of phagophore is driven by the beclin-1 associated class III PI3 Kinase with phosphatidylinositol3-phosphate-containing vesicles. The phagophore undergoes elongation and completion driven by two ubiquitin-related conjugation systems, the LC3-PE and Atg12-Atg5. Then, the autophagosome is fused with the lysosome. Finally, the substance degrades in the autolysosome and provides nutrients for the cells.
